Relations of Homo sapiens PPIL3 in Comparative Toxicogenomics Database, through Pathway Commons
Gene-to-gene relations here were derived automatically, often by joining two papers through a shared chemical. They need not mean that one gene acts on the other.

PPIL3 has its state changed by ABCC1 [PMID 12018890, 23052202, 26598702]; AQP9 [PMID 15336539, 16968895, 19100828, 23563754, 25953102, 26598702]; CSF3 [PMID 22940758, 26598702]; SLC2A1 [PMID 17064664, 26598702].
PPIL3 is affected by Arsenic Trioxide [PMID 26598702]; Lactic Acid [PMID 30851411]; N(alpha)-methyl-L-tryptophan [PMID 31054353]; aflatoxin B1 [PMID 27153756]; all-trans-retinoic acid [PMID 33167477]; butan-1-ol [PMID 29432896]; cisplatin [PMID 27594783]; copper(II) sulfate [PMID 19549813]; dicrotophos [PMID 28302478]; doxorubicin [PMID 29803840]; ethanol [PMID 29432896]; isobutanol [PMID 29432896]; paracetamol [PMID 21420995, 33387578]; tetrahydropalmatine [PMID 20109541]; valproic acid [PMID 23179753].